# L023103
Type: synthetic organic

Targets:
- OT receptor [Oxtr] (antagonist; pKi 9.2; rat; PMID 16302826)
- OT receptor [OXTR] (antagonist; pKi 9.2; human; PMID 16302826)
- V1A receptor [AVPR1A] (antagonist; pKi 7.4; human; PMID 16302826)